EC 2.3.1.180: beta-ketoacyl-[acyl-carrier-protein] synthase III (BRENDA) (part 3 of 12)
Reaction: acetyl-CoA + a malonyl-[acyl-carrier protein] = an acetoacetyl-[acyl-carrier protein] + CoA + CO2

Substrates and products (continued):
- acetyl-CoA + malonyl-[acyl-carrier protein] -> acetoacetyl-[acyl-carrier protein] + CoA + CO2; Bacillus subtilis, Streptomyces glaucescens, Staphylococcus aureus, Lactococcus lactis ssp. lactis, Lactococcus lactis ssp. lactis IL1403, Mycobacterium tuberculosis, Mycobacterium tuberculosis H37Rv, Escherichia coli, Streptomyces coelicolor, Enterococcus faecalis, Cuphea wrightii [Choi 2000a, Smirnova 2001, He 2002, Lai 2003, Brown 2005, Musayev 2005, He 2004, Li 2005, Nie 2005, Abbadi 2000b, Davies 2000, Alhamadsheh 2007b]
- acetyl-CoA + malonyl-[acyl-carrier protein] -> acetoacetyl-[acyl-carrier protein] + CoA + CO2 (acetyl-CoA and propionyl-CoA are the preferred primers); Escherichia coli [Heath 1996]
- acetyl-CoA + malonyl-[acyl-carrier protein] -> acetoacetyl-[acyl-carrier protein] + CoA + CO2 (low activity); Staphylococcus aureus [Qiu 2005]
- acetyl-CoA + malonyl-[acyl-carrier protein] -> acetoacetyl-[acyl-carrier protein] + CoA + CO2 (preferred CoA primer is acetyl-CoA); Streptococcus pneumoniae [Khandekar 2001]
- acetyl-CoA + malonyl-[acyl-carrier protein] -> acetoacetyl-[acyl-carrier protein] + CoA + CO2 (substrate malonyl-ACP is produced by FabC or Escherichia coli AcpP, but not by TcmM); Streptomyces glaucescens [Florova 2002]
- acetyl-CoA + malonyl-[acyl-carrier protein] <=> acetoacetyl-[acyl-carrier protein] + CoA + CO2; Cuphea lanceolata [Brueck 1996]
- acetyl-CoA + malonyl-ACP -> acetoacetyl-ACP + CoA + CO2 (ACP acceptor substrates with eight carbons and potentially also with ten carbons are used, substrate specificity is not limited to using C2-CoA); Helianthus annuus, Helianthus annuus CAS-6 [Gonzalez-Mellado 2010]
- acyl-CoA + malonyl-[acyl-carrier protein] -> acetoacyl-[acyl-carrier protein] + CoA + CO2 (the enzyme prefers long-chain fatty acids); Streptomyces coelicolor, Streptomyces coelicolor A3(2) [Revill 2001]
- arachidoyl-CoA + malonyl-[acyl-carrier protein] -> 3-oxo-docosanoyl-[acyl-carrier protein] + CoA + CO2 (low activity); Mycobacterium tuberculosis [Choi 2000b]
- butanoyl-CoA + malonyl-[acyl-carrier protein] -> 3-oxohexanoyl-[acyl-carrier-protein] + CoA + CO2; Bacillus subtilis, Bacillus subtilis 168 [Choi 2000c]
- butyryl-CoA + malonyl-[acyl-carrier protein] -> 3-oxo-hexanoyl-[acyl-carrier protein] + CoA + CO2; Bacillus subtilis, Streptococcus pneumoniae, Staphylococcus aureus, Escherichia coli [Choi 2000a, Khandekar 2001, He 2002, Qiu 2005, Heath 1996]
- de-(6-methylsalicylyl)-7-deoxy-7-demethylpactamycin + S-(2-acetamidoethyl) (2E)-2,4-dimethylpent-2-enethioate -> [(1S,2R,3S,4S,5S)-5-(3-acetylanilino)-4-amino-3-[(dimethylcarbamoyl)amino]-1,2-dihydroxy-2,3-dimethylcyclopentyl]methyl (3E)-3,5-dimethylhex-3-enoate + N-(2-sulfanylethyl)acetamide (44% conversion); Streptomyces pactum [Abugrain 2017]
- de-(6-methylsalicylyl)-7-deoxy-7-demethylpactamycin + S-(2-acetamidoethyl) 2-hydroxy-6-methylbenzene-1-carbothioate -> 7-deoxy-7-demethylpactamycin + N-(2-sulfanylethyl)acetamide (100% conversion); Streptomyces pactum [Abugrain 2017]
- de-(6-methylsalicylyl)-7-deoxy-7-demethylpactamycin + S-(2-acetamidoethyl) 2-methylbutanethioate -> [(1S,2R,3S,4S,5S)-5-(3-acetylanilino)-4-amino-3-[(dimethylcarbamoyl)amino]-1,2-dihydroxy-2,3-dimethylcyclopentyl]methyl 2-methylbutanoate + N-(2-sulfanylethyl)acetamide (20% conversion); Streptomyces pactum [Abugrain 2017]
- de-(6-methylsalicylyl)-7-deoxy-7-demethylpactamycin + S-(2-acetamidoethyl) 2-methylpropanethioate -> [(1S,2R,3S,4S,5S)-5-(3-acetylanilino)-4-amino-3-[(dimethylcarbamoyl)amino]-1,2-dihydroxy-2,3-dimethylcyclopentyl]methyl 2-methylpropanoate + N-(2-sulfanylethyl)acetamide (83% conversion); Streptomyces pactum [Abugrain 2017]
- de-(6-methylsalicylyl)-7-deoxy-7-demethylpactamycin + S-(2-acetamidoethyl) 3-aminobenzene-1-carbothioate -> [(1S,2R,3S,4S,5S)-5-(3-acetylanilino)-4-amino-3-[(dimethylcarbamoyl)amino]-1,2-dihydroxy-2,3-dimethylcyclopentyl]methyl 3-aminobenzoate + N-(2-sulfanylethyl)acetamide (17% conversion); Streptomyces pactum [Abugrain 2017]
- de-(6-methylsalicylyl)-7-deoxy-7-demethylpactamycin + S-(2-acetamidoethyl) 3-methylbutanethioate -> [(1S,2R,3S,4S,5S)-5-(3-acetylanilino)-4-amino-3-[(dimethylcarbamoyl)amino]-1,2-dihydroxy-2,3-dimethylcyclopentyl]methyl 3-methylbutanoate + N-(2-sulfanylethyl)acetamide (61% conversion); Streptomyces pactum [Abugrain 2017]
- de-(6-methylsalicylyl)-7-deoxy-7-demethylpactamycin + S-(2-acetamidoethyl) 4-chlorobutanethioate -> [(1S,2R,3S,4S,5S)-5-(3-acetylanilino)-4-amino-3-[(dimethylcarbamoyl)amino]-1,2-dihydroxy-2,3-dimethylcyclopentyl]methyl 4-chlorobutanoate + N-(2-sulfanylethyl)acetamide (100% conversion); Streptomyces pactum [Abugrain 2017]
- de-(6-methylsalicylyl)-7-deoxy-7-demethylpactamycin + S-(2-acetamidoethyl) benzenecarbothioate -> [(1S,2R,3S,4S,5S)-5-(3-acetylanilino)-4-amino-3-[(dimethylcarbamoyl)amino]-1,2-dihydroxy-2,3-dimethylcyclopentyl]methyl benzoate + N-(2-sulfanylethyl)acetamide (43% conversion); Streptomyces pactum [Abugrain 2017]
- de-(6-methylsalicylyl)-7-deoxy-7-demethylpactamycin + S-(2-acetamidoethyl) butanethioate -> [(1S,2R,3S,4S,5S)-5-(3-acetylanilino)-4-amino-3-[(dimethylcarbamoyl)amino]-1,2-dihydroxy-2,3-dimethylcyclopentyl]methyl butanoate + N-(2-sulfanylethyl)acetamide (91% conversion); Streptomyces pactum [Abugrain 2017]
- de-(6-methylsalicylyl)-7-deoxy-7-demethylpactamycin + S-(2-acetamidoethyl) cycloheptanecarbothioate -> [(1S,2R,3S,4S,5S)-5-(3-acetylanilino)-4-amino-3-[(dimethylcarbamoyl)amino]-1,2-dihydroxy-2,3-dimethylcyclopentyl]methyl cycloheptanecarboxylate + N-(2-sulfanylethyl)acetamide (87% conversion); Streptomyces pactum [Abugrain 2017]
- de-(6-methylsalicylyl)-7-deoxy-7-demethylpactamycin + S-(2-acetamidoethyl) cyclohexanecarbothioate -> [(1S,2R,3S,4S,5S)-5-(3-acetylanilino)-4-amino-3-[(dimethylcarbamoyl)amino]-1,2-dihydroxy-2,3-dimethylcyclopentyl]methyl cyclohexanecarboxylate + N-(2-sulfanylethyl)acetamide (57% conversion); Streptomyces pactum [Abugrain 2017]
- de-(6-methylsalicylyl)-7-deoxy-7-demethylpactamycin + S-(2-acetamidoethyl) ethanethioate -> [(1S,2R,3S,4S,5S)-5-(3-acetylanilino)-4-amino-3-[(dimethylcarbamoyl)amino]-1,2-dihydroxy-2,3-dimethylcyclopentyl]methyl acetate + N-(2-sulfanylethyl)acetamide (71% conversion); Streptomyces pactum [Abugrain 2017]
- de-(6-methylsalicylyl)-7-deoxy-7-demethylpactamycin + S-(2-acetamidoethyl) phenylethanethioate -> [(1S,2R,3S,4S,5S)-5-(3-acetylanilino)-4-amino-3-[(dimethylcarbamoyl)amino]-1,2-dihydroxy-2,3-dimethylcyclopentyl]methyl phenylacetate + N-(2-sulfanylethyl)acetamide (95% conversion); Streptomyces pactum [Abugrain 2017]
- de-(6-methylsalicylyl)-7-deoxy-7-demethylpactamycin + S-(2-acetamidoethyl) propanethioate -> [(1S,2R,3S,4S,5S)-5-(3-acetylanilino)-4-amino-3-[(dimethylcarbamoyl)amino]-1,2-dihydroxy-2,3-dimethylcyclopentyl]methyl propanoate + N-(2-sulfanylethyl)acetamide (87% conversion); Streptomyces pactum [Abugrain 2017]
- de-6-methylsalicylyl-7-deoxypactamycin + 6-methylsalicylyl N-acetylcysteamine thioester -> ?; Streptomyces pactum [Abugrain 2017]
- de-6-methylsalicylyl-pactamycate + 6-methylsalicylyl N-acetylcysteamine thioester -> ?; Streptomyces pactum [Abugrain 2017]
- decanoyl-CoA + malonyl-[acyl-carrier protein] -> 3-oxo-lauroyl-[acyl-carrier protein] + CoA + CO2; Mycobacterium tuberculosis [Choi 2000b]
- heptanoyl-CoA + malonyl-[acyl-carrier protein] -> 3-oxo-nonanoyl-[acyl-carrier protein] + CoA + CO2; Bacillus subtilis, Bacillus subtilis 168 [Choi 2000a, Choi 2000c]
- hexanoyl-CoA + malonyl-[acyl-carrier protein] -> 3-oxo-octanoyl-[acyl-carrier protein] + CoA + CO2; Bacillus subtilis, Bacillus subtilis 168 [Choi 2000a, Choi 2000c]
- hexanoyl-CoA + malonyl-[acyl-carrier protein] -> 3-oxo-octanoyl-[acyl-carrier protein] + CoA + CO2 (high activity); Staphylococcus aureus [Qiu 2005]
- isobutyryl-CoA + malonyl-[acyl-carrier protein] -> 3-oxo-4-methyl-pentanoyl-[acyl-carrier protein] + CoA + CO2; Bacillus subtilis, Streptococcus pneumoniae [Choi 2000a, Khandekar 2001]
- isobutyryl-CoA + malonyl-[acyl-carrier protein] -> 3-oxo-4-methyl-pentanoyl-[acyl-carrier protein] + CoA + CO2 (isobutyryl-CoA is the preferred CoA primer substrate); Staphylococcus aureus [He 2002]
- isobutyryl-CoA + malonyl-[acyl-carrier protein] -> 3-oxo-4-methyl-pentanoyl-[acyl-carrier protein] + CoA + CO2 (isobutyryl-CoA is the preferred primer substrate); Staphylococcus aureus [Qiu 2005]
- isovaleryl-CoA + malonyl-[acyl-carrier protein] -> 3-oxo-5-methyl-hexanoyl-[acyl-carrier protein] + CoA + CO2; Streptococcus pneumoniae, Staphylococcus aureus [Khandekar 2001, Qiu 2005]
- isovaleryl-CoA + malonyl-[acyl-carrier protein] -> 3-oxo-5-methyl-hexanoyl-[acyl-carrier protein] + CoA + CO2 (isovaleryl-CoA is the preferred primer substrate of isozyme FabH2); Bacillus subtilis [Choi 2000a]
- lauroyl-CoA + malonyl-[acyl-carrier protein] -> 3-oxo-myristoyl-[acyl-carrier protein] + CoA + CO2; Staphylococcus aureus [Qiu 2005]
- lauroyl-CoA + malonyl-[acyl-carrier protein] -> 3-oxo-myristoyl-[acyl-carrier protein] + CoA + CO2 (lauroyl-CoA is the preferred primer); Mycobacterium tuberculosis [Choi 2000b]
- lauroyl-CoA + malonyl-[acyl-carrier protein] -> 3-oxo-myristoyl-[acyl-carrier protein] + CoA + CO2 (the primer substrate lauroyl-CoA is bound to subunit A, binding structure, lauroyl is bound in a channel); Mycobacterium tuberculosis, Mycobacterium tuberculosis H37Rv [Musayev 2005]
- malonyl-ACP + acetyl-CoA -> CO2 + CoA + acetoacetyl-ACP; Plasmodium falciparum, Lactococcus lactis, Lactococcus lactis IL1403, Escherichia coli [Du 2010, Yang 2012, Li 2011a, Li 2011b, Zhang 2011, Li 2012, Mueller 2012]
- malonyl-ACP + acyl-CoA -> 3-oxoacyl-ACP + CoA + CO2 (specificity for branched acyl-CoA substrate); Micrococcus luteus [Pereira 2012]
- malonyl-ACP + acyl-CoA -> CO2 + CoA + ?; Plasmodium falciparum [Du 2010]
- myristoyl-CoA + malonyl-[acyl-carrier protein] -> 3-oxo-palmitoyl-[acyl-carrier protein] + CoA + CO2; Mycobacterium tuberculosis [Choi 2000b]
- myristoyl-CoA + malonyl-[acyl-carrier protein] -> 3-oxo-palmitoyl-[acyl-carrier protein] + CoA + CO2 (the enzyme prefers long-chain acyl-CoA substrates for the Claisen condensation reaction); Mycobacterium tuberculosis [Scarsdale 2001]
- octanoyl-CoA + (3S,5Z,8Z)-3-hydroxytetradeca-5,8-dienoyl-CoA -> (5S,7Z,10Z)-2-hexyl-5-hydroxy-3-oxohexadeca-7,10-dienoic acid + ?; Streptomyces toxytricini [Zhang 2019]
- octanoyl-CoA + malonyl-[acyl-carrier protein] -> 3-oxo-decanoyl-[acyl-carrier protein] + CoA + CO2; Mycobacterium tuberculosis, Acinetobacter baumannii [Choi 2000b, Lee 2018]
- octanoyl-CoA + malonyl-[acyl-carrier protein] -> 3-oxo-decanoyl-[acyl-carrier protein] + CoA + CO2 (low activity with octanoyl-CoA as primer substrate of isozyme FabH1, no activity with FabH2); Bacillus subtilis [Choi 2000a]
- octanoyl-CoA + malonyl-[acyl-carrier protein] -> 3-oxodecanoyl-[acyl-carrier protein] + CoA + CO2; Bacillus subtilis, Bacillus subtilis 168 [Choi 2000c]
- palmitoyl-CoA + malonyl-[acyl-carrier protein] -> 3-oxo-stearoyl-[acyl-carrier protein] + CoA + CO2; Staphylococcus aureus, Mycobacterium tuberculosis [Qiu 2005, Choi 2000b]
- propanoyl-CoA + malonyl-[acyl-carrier protein] -> 3-oxopentanoyl-[acyl-carrier-protein] + CoA + CO2; Bacillus subtilis [Choi 2000c]
- propionyl-CoA + malonyl-[acyl-carrier protein] -> 3-oxo-valeryl-[acyl-carrier protein] + CoA + CO2; Bacillus subtilis, Staphylococcus aureus [Choi 2000a, Qiu 2005]
- propionyl-CoA + malonyl-[acyl-carrier protein] -> 3-oxo-valeryl-[acyl-carrier protein] + CoA + CO2 (acetyl-CoA and propionyl-CoA are the preferred primers); Escherichia coli [Heath 1996]
- propionyl-CoA + malonyl-[acyl-carrier protein] -> 3-oxo-valeryl-[acyl-carrier protein] + CoA + CO2 (intermediate binding of propionyl to the enzyme at Ser118); Streptomyces peucetius [Bao 1999]
- stearoyl-CoA + malonyl-[acyl-carrier protein] -> 3-oxo-arachidoyl-[acyl-carrier protein] + CoA + CO2 (low activity); Mycobacterium tuberculosis [Choi 2000b]
- valeryl-CoA + malonyl-[acyl-carrier protein] -> 3-oxo-heptanoyl-[acyl-carrier protein] + CoA + CO2; Bacillus subtilis [Choi 2000a]
- valeryl-CoA + malonyl-[acyl-carrier protein] -> 3-oxoheptanoyl-[acyl-carrier-protein] + CoA + CO2; Bacillus subtilis [Choi 2000c]

Cofactors:
- acetyl-CoA; Streptococcus pneumoniae, Staphylococcus aureus, Mycobacterium tuberculosis, Escherichia coli, Pseudomonas aeruginosa, Bacillus subtilis, Haemophilus influenzae, Enterococcus faecalis, Streptococcus gordonii, Synechococcus sp., Yersinia pestis [Wang 2013, Li 2014, Mittal 2015, Shamim 2015, Kuo 2014, Nanson 2015]
- CoA; Spinacia oleracea [Clough 1992]

Metals and ions:
- Mg2+ (10 mM used in assay conditions); Streptomyces pactum [Abugrain 2017]
- Mg2+ (2 mM used in assay conditions); Streptomyces toxytricini [Zhang 2019]
- Mg2+ (required); Escherichia coli [Li 2014]

Activators (+):
- the acpP gene product stimulates fatty acid biosynthesis in vitro; Streptomyces coelicolor [Revill 2001]

Inhibitors (-):
- 2-tosylnaphthalene-1,4-diol analogues are reversible inhibitors (10-20 nM) of Escherichia coli FabH. The sulfonyl group and naphthalene-1,4 diol are required for activity against all enzymes but the toluene portion can be significantly altered. Inhibitors are also effective against the Mycobacterium tuberculosis (EC 2.3.1.301) and Plasmodium falciparum FabH enzymes; synthesis and evalutation of cyclic sulfones. The compounds are selectively active against Escherichia coli FabH, but not Mycobacterium tuberculosis FabH (EC 2.3.1.301) or Plasmodium falciparum KASIII; Escherichia coli [Alhamadsheh 2008]
- 2-tosylnaphthalene-1,4-diol analogues are reversible inhibitors of Plasmodium falciparum FabH. The sulfonyl group and naphthalene-1,4 diol are required for activity against all enzymes but the toluene portion can be significantly altered. Inhibitors are also effective against the Mycobacterium tuberculosis (EC 2.3.1.301) and Escherichia coli FabH enzymes; Plasmodium falciparum [Alhamadsheh 2008]
- HQSAR study of beta-ketoacyl-acyl-carrier protein synthase III (FabH) inhibitors; Enterococcus faecalis [Ashek 2007]
- antibacterial potency of inhibitors, overview; Staphylococcus aureus [He 2002]
- benzoylaminobenzoic acid derivatives: inhibitor design and quantitative structure-activity relationship studies, the compounds show FabH inhibitory activity in cell free and whole cell system, overview. The inhibitory activity increases with increase in hydrophobicity, molar refractivity, aromaticity, and presence of OH group, on x position of the nucleus. The presence of hetero-atoms like N, O, or S at R1 position of the nucleus decreases the inhibitory activity; Enterococcus faecalis, Escherichia coli, Neisseria meningitidis, Staphylococcus aureus, Streptococcus pneumoniae, Streptococcus pyogenes [Singh 2008]
- design and synthesis of thiazole derivatives as potent FabH inhibitors with antibacterial activity, MIC values, docking simulation and structure-activity relationsship study, binding mode, overview; Escherichia coli [Li 2014]
- indole analogue inhibitor-enzyme interaction analysis, overview; Escherichia coli [Mittal 2015]
- inhibition mechanism, molecular modeling; Escherichia coli, Staphylococcus aureus [He 2004]
- inhibitor design and synthesis, analysis of inhibitory potencies against FabH and antibacterial activities, overview; Escherichia coli [BRENDA reference 702601]
- inhibitor design by computational chemistry, antibacterial potency of inhibitors, overview; Enterococcus faecalis [Nie 2005]
- inhibitor design, structures, and binding analysis, antibacterial activities, overview; Escherichia coli K-12 [Lee 2009a]
- inhibitor interaction with the active site, structure analysis, docking study, overview. Cerulenin is a poor inhibitor of FabH; Yersinia pestis [Nanson 2015]
- inhibitor structure analysis by NMR, binding analysis, and antibacterial activities, overview; Escherichia coli K-12 [Lee 2009b]
- inhibitors of bacterial FASII can act as potential antibacterial agents, structure-activity relationships of the inhibitors that mainly target beta-ketoacyl-ACP synthase, beta-ketoacyl-ACP reductase, beta-hydroxyacyl-ACP dehydratase, and enoyl-ACP reductase, overview. No inhibition of the enzyme FabH from Mycobacterium tuberculosis by methyl 2-amino-5-benzylthiazole-4-carboxylate; Haemophilus influenzae, Mycobacterium tuberculosis, Streptococcus pneumoniae [Wang 2013]
- inhibitors of bacterial FASII can act as potential antibacterial agents, structure-activity relationships of the inhibitors that mainly target beta-ketoacyl-ACP synthase, beta-ketoacyl-ACP reductase, beta-hydroxyacyl-ACP dehydratase, and enoyl-ACP reductase, overview. Screening of phomalenic acids for enzyme inhibition; Bacillus subtilis, Pseudomonas aeruginosa, Staphylococcus aureus [Wang 2013]
- inhibitors of bacterial FASII can act as potential antibacterial agents, structure-activity relationships of the inhibitors that mainly target beta-ketoacyl-ACP synthase, beta-ketoacyl-ACP reductase, beta-hydroxyacyl-ACP dehydratase, and enoyl-ACP reductase, overview. Screening of phomalenic acids for enzyme inhibition. Aryl-alkyl disulfide derivatives can selectively inhibit FabH by reversibly capping the active-site cysteine through a thioldisulfide exchange; Escherichia coli [Wang 2013]
- modeling studies of binding of 2-aminothiazole-4-carboxylate analogues to FabH, overview; Mycobacterium tuberculosis [Al-Balas 2009]
- no enzyme inhibition by several derivatives of cyclic sulfones, overview; Mycobacterium tuberculosis [Alhamadsheh 2007a]
- no inhibition by non-esterified [acyl-carrier-protein]; Escherichia coli [Heath 1996]
- no significant inhibitory activity at 0.3 mM: butyl-CoA disulfide, sec-butyl-CoA disulfide, octyl-CoA disulfide, decyl-CoA disulfide; Escherichia coli [Alhamadsheh 2007b]
- no significant inhibitory activity at 0.3 mM: methyl-CoA disulfide, butyl-CoA disulfide, sec-butyl-CoA disulfide; Mycobacterium tuberculosis [Alhamadsheh 2007b]
- regulation by feedback inhibition; Escherichia coli [Davies 2000]
- synthesis and evaluation of three series of 21 cinnamaldehyde acylhydrazone derivatives for FabH-inhibitory activity, active site docking simulation and binding model, based on the Escherichia ccoli FabH-CoA complex structure, PDB ID 1HNJ. Antibacterial activity of the synthesized 1,4-benzodioxan derivatives compounds, MIC values, overview; Bacillus subtilis, Pseudomonas aeruginosa, Staphylococcus aureus [Song 2014]
- synthesis and evaluation of three series of 21 cinnamaldehyde acylhydrazone derivatives for FabH-inhibitory activity, active site docking simulation and binding model, based on the Escherichia coli FabH-CoA complex structure, PDB ID 1HNJ. Antibacterial activity of the synthesized 1,4-benzodioxan derivatives compounds, MIC values, overview; Escherichia coli [Song 2014]
- the dimer interface could be a potential target for anti-infection drug discovery, structure-based inhibitor design, overview. Cerulenin is no inhibitor of FabH; Escherichia coli [Ramamoorthy 2013]
- the mitochondrial enzyme is not affected by cerulenin; Mycobacterium tuberculosis [Choi 2000b]
- (2R)-5-hydroxy-2,4-dimethyl-2-[(1E)-2-methylbuta-1,3-dien-1-yl]thiophen-3(2H)-one; Mycobacterium tuberculosis [Castillo 2008]
- (5R)-4-hydroxy-3,5-dimethyl-5-tetradecylthiophen-2(5H)-one; Mycobacterium tuberculosis [Castillo 2008]
- (5R)-4-hydroxy-3,5-dimethyl-5-tridecylthiophen-2(5H)-one; Mycobacterium tuberculosis [Castillo 2008]
- (5R)-4-hydroxy-5-[[4'-(hydroxymethyl)biphenyl-4-yl]methyl]-3,5-dimethylthiophen-2(5H)-one; Mycobacterium tuberculosis [Castillo 2008]
- (5R)-5-[3-(4-acetyl-3-hydroxyphenyl)prop-2-yn-1-yl]-4-hydroxy-3,5-dimethylthiophen-2(5H)-one; Mycobacterium tuberculosis [Castillo 2008]
- (5R)-5-[3-(4-acetylphenyl)prop-2-yn-1-yl]-4-hydroxy-3,5-dimethylthiophen-2(5H)-one; Mycobacterium tuberculosis [Castillo 2008]
- (5R)-5-dodecyl-4-hydroxy-3,5-dimethylthiophen-2(5H)-one; Mycobacterium tuberculosis [Castillo 2008]
- (9E)-N-[(4-aminophenyl)sulfonyl]undec-9-enamide; Plasmodium falciparum [Lee 2009c]
- (E) -N'-((E)-3-(2-methoxyphenyl)al lyl idene)-2,3-dihydrobenzo[b][1,4]dioxine-2-carbohydrazide; Escherichia coli [Song 2014]
- (E) -N'-((E)-3-(2-Ni trophenyl)allylidene)-2,3-dihydrobenzo[b][1,4]dioxine-2-carbohydrazide; Escherichia coli, Staphylococcus aureus [Song 2014]
- (E) -N'-((E)-3-(4-bromophenyl)al lyl idene)-2,3-dihydrobenzo[b][1,4]dioxine-2-carbohydrazide; Escherichia coli [Song 2014]
- (E)-1-(2-methyl-5-nitro-1H-imidazol-1-yl)propan-2-yl 3-(2,4-dichlorophenyl)acrylate; Escherichia coli [Zhang 2011]
- (E)-1-(2-methyl-5-nitro-1H-imidazol-1-yl)propan-2-yl 3-(2-bromophenyl)acrylate; Escherichia coli [Zhang 2011]
- (E)-1-(2-methyl-5-nitro-1H-imidazol-1-yl)propan-2-yl 3-(3-bromophenyl)acrylate; Escherichia coli [Zhang 2011]
- (E)-1-(2-methyl-5-nitro-1H-imidazol-1-yl)propan-2-yl 3-(3-fluorophenyl)acrylate; Escherichia coli [Zhang 2011]
- (E)-1-(2-methyl-5-nitro-1H-imidazol-1-yl)propan-2-yl 3-(4-(benzyloxy)phenyl)acrylate; Escherichia coli [Zhang 2011]
- (E)-1-(2-methyl-5-nitro-1H-imidazol-1-yl)propan-2-yl 3-(4-(dimethylamino)phenyl)acrylate; Escherichia coli [Zhang 2011]
- (E)-1-(2-methyl-5-nitro-1H-imidazol-1-yl)propan-2-yl 3-(4-bromophenyl)acrylate; Escherichia coli [Zhang 2011]
- (E)-1-(2-methyl-5-nitro-1H-imidazol-1-yl)propan-2-yl 3-(4-chlorophenyl)acrylate; Escherichia coli [Zhang 2011]
- (E)-1-(2-methyl-5-nitro-1H-imidazol-1-yl)propan-2-yl 3-(biphenyl-4-yl)acrylate; Escherichia coli [Zhang 2011]
- (E)-1-(2-methyl-5-nitro-1H-imidazol-1-yl)propan-2-yl 3-(naphthalen-1-yl)acrylate; Escherichia coli [Zhang 2011]
- (E)-1-(6-chloropyridin-3-yl)-N-((3,4-dihydro-2H-benzo[b][1,4]dioxepin-7-yl)methylene)methanamine; Escherichia coli [Zhou 2017]
- (E)-1-(6-chloropyridin-3-yl)-N-((3,4-dihydro-2Hbenzo[b][1,4]dioxepin-7-yl)methylene)methanamine; Escherichia coli [Zhou 2017]
- (E)-2-(2,6-dimethylphenyl)ethenyl phenyl sulfone; Plasmodium falciparum [Lee 2009c]
- (E)-4-chloro-N-((3,4-dihydro-2H-benzo[b][1,4]dioxepin-7-yl)methylene)pyridin-2-amine; Escherichia coli [Zhou 2017]
- (E)-5-chloro-N-((3,4-dihydro-2H-benzo[b][1,4]dioxepin-7-yl)methylene)pyridin-2-amine; Escherichia coli [Zhou 2017]
- (E)-6-((3,4-dihydro-2H-benzo[b][1,4]dioxepin-7-yl)-methyleneamino)nicotinonitrile; Escherichia coli [Zhou 2017]
- (E)-ethyl 2-(4-(benzyloxy)phenyl)-3-(4-bromophenylamino)acrylate; Escherichia coli [Li 2011b]
- (E)-ethyl 2-(4-(benzyloxy)phenyl)-3-(4-isopropylphenylamino)acrylate; Escherichia coli [Li 2011b]
- (E)-N'-((E)-3-(2-fluorophenyl)allyl-idene)-2,3-dihydrobenzo[b][1,4]dioxine-2-carbohydrazide; Staphylococcus aureus [Song 2014]
- (E)-N'-((E)-3-(2-methoxyphenyl)allyl-idene)-2,3-dihydrobenzo[b][1,4]dioxine-2-carbohydrazide; Staphylococcus aureus [Song 2014]
- (E)-N'-((E)-3-(2-methoxyphenyl)allylidene)-2,3-dihydrobenzo[b][1,4]dioxine-2-carbohydrazide; Bacillus subtilis, Pseudomonas aeruginosa [Song 2014]
- (E)-N'-((E)-3-(2-ni trophenyl)allyl-idene)-2,3-dihydrobenzo[b][1,4]dioxine-2-carbohydrazide; Pseudomonas aeruginosa [Song 2014]
- (E)-N'-((E)-3-(2-nitrophenyl)allylidene)-2,3-dihydrobenzo[b][1,4]dioxine-2-carbohydrazide; Bacillus subtilis, Pseudomonas aeruginosa [Song 2014]
- (E)-N'-((E)-3-(4-bromophenyl)allylidene)-2,3-dihydrobenzo[b][1,4]dioxine-2-carbohydrazide; Bacillus subtilis, Pseudomonas aeruginosa, Staphylococcus aureus [Song 2014]
- (E)-N'-((E)-3-phenylallylidene)-2,3-dihydrobenzo[b][1,4]-dioxine-2-carbohydrazide; Bacillus subtilis, Escherichia coli, Pseudomonas aeruginosa, Staphylococcus aureus [Song 2014]
- (E)-N-((3,4-dihydro-2H-benzo[b][1,4]dioxepin-7-yl)-methylene)-3-methylpyridin-2-amine; Escherichia coli [Zhou 2017]
- (E)-N-((3,4-dihydro-2H-benzo[b][1,4]dioxepin-7-yl)-methylene)-4-methylpyridin-2-amine; Escherichia coli [Zhou 2017]
- (E)-N-((3,4-dihydro-2H-benzo[b][1,4]dioxepin-7-yl)-methylene)-5-(trifluoromethyl)pyridin-2-amine; Escherichia coli [Zhou 2017]
- (E)-N-((3,4-dihydro-2H-benzo[b][1,4]dioxepin-7-yl)-methylene)pyridin-3-amine; Escherichia coli [Zhou 2017]
- (E)-tert-butyl 4-((3,4-dihydro-2H-benzo[b][1,4]dioxepin-7-yl)methyleneamino)piperidine-1-carboxylate; Escherichia coli [Zhou 2017]
- (Z)-1-methyl-2-phenylethenyl phenyl sulfone; Plasmodium falciparum [Lee 2009c]
- (Z)-ethyl 2-(4-(benzyloxy)phenyl)-3-(2,4-dibromophenylamino)acrylate; Escherichia coli [Li 2011b]
- (Z)-ethyl 2-(4-(benzyloxy)phenyl)-3-(2-chlorophenylamino)acrylate; Escherichia coli [Li 2011b]
- (Z)-ethyl 2-(4-(benzyloxy)phenyl)-3-(4-bromophenylamino)acrylate; Escherichia coli [Li 2011b]
- (Z)-ethyl 2-(4-(benzyloxy)phenyl)-3-(4-fluorophenylamino)acrylate; Escherichia coli [Li 2011b]

References:
[Clough 1992] Clough, R.; Matthis, A.L.; Barnum, S.R.; Jaworski, J.G. Purification and characterization of 3-ketoacyl-acyl carrier protein synthase III from spinach. A condensing enzyme utilizing acetyl-coenzyme A to initiate fatty acid synthesis (1992), J. Biol. Chem., 267, 20992-20998.
[Bao 1999] Bao, W.; Sheldon, P.J.; Hutchinson, C.R. Purification and properties of the Streptomyces peucetius DpsC beta-ketoacyl:acyl carrier protein synthase III that specifies the propionate-starter unit for type II polyketide biosynthesis (1999), Biochemistry, 38, 9752-9757.
[Choi 2000a] Choi, K.H.; Heath, R.J.; Rock, C.O. beta-ketoacyl-acyl carrier protein synthase III (FabH) is a determining factor in branched-chain fatty acid biosynthesis (2000), J. Bacteriol., 182, 365-370.
[Smirnova 2001] Smirnova, N.; Reynolds, K.A. Engineered fatty acid biosynthesis in Streptomyces by altered catalytic function of beta-ketoacyl-acyl carrier protein synthase III (2001), J. Bacteriol., 183, 2335-2342.
[Khandekar 2001] Khandekar, S.S.; Gentry, D.R.; Van Aller, G.S.; Warren, P.; Xiang, H.; Silverman, C.; Doyle, M.L.; Chambers, P.A.; Konstantinidis, A.K.; Brandt, M.; Daines, R.A.; Lonsdale, J.T. Identification, substrate specificity, and inhibition of the Streptococcus pneumoniae beta-ketoacyl-acyl carrier protein synthase III (FabH) (2001), J. Biol. Chem., 276, 30024-30030.
[He 2002] He, X.; Reynolds, K.A. Purification, characterization, and identification of novel inhibitors of the beta-ketoacyl-acyl carrier protein synthase III (FabH) from Staphylococcus aureus (2002), Antimicrob. Agents Chemother., 46, 1310-1318.
[Lai 2003] Lai, C.Y.; Cronan, J.E. beta-Ketoacyl-acyl carrier protein synthase III (FabH) is essential for bacterial fatty acid synthesis (2003), J. Biol. Chem., 278, 51494-51503.
[Brown 2005] Brown, A.K.; Sridharan, S.; Kremer, L.; Lindenberg, S.; Dover, L.G.; Sacchettini, J.C.; Besra, G.S. Probing the mechanism of the Mycobacterium tuberculosis beta-ketoacyl-ACP synthase III mtFabH: Factors influencing catalysis and substrate specificity (2005), J. Biol. Chem., 280, 32539-32547.
[Musayev 2005] Musayev, F.; Sachdeva, S.; Scarsdale, J.N.; Reynolds, K.A.; Wright, H.T. Crystal structure of a substrate complex of Mycobacterium tuberculosis beta-ketoacyl-acyl carrier protein synthase III (FabH) with lauroyl-coenzyme A (2005), J. Mol. Biol., 346, 1313-1321.
[Qiu 2005] Qiu, X.; Choudhry, A.E.; Janson, C.A.; Grooms, M.; Daines, R.A.; Lonsdale, J.T.; Khandekar, S.S. Crystal structure and substrate specificity of the beta-ketoacyl-acyl carrier protein synthase III (FabH) from Staphylococcus aureus (2005), Protein Sci., 14, 2087-2094.
[He 2004] He, X.; Reeve, A.M.; Desai, U.R.; Kellogg, G.E.; Reynolds, K.A. 1,2-dithiole-3-ones as potent inhibitors of the bacterial 3-ketoacyl acyl carrier protein synthase III (FabH) (2004), Antimicrob. Agents Chemother., 48, 3093-3102.
[Florova 2002] Florova, G.; Kazanina, G.; Reynolds, K.A. Enzymes involved in fatty acid and polyketide biosynthesis in Streptomyces glaucescens: role of FabH and FabD and their acyl carrier protein specificity (2002), Biochemistry, 41, 10462-10471.
[Revill 2001] Revill, W.P.; Bibb, M.J.; Scheu, A.K.; Kieser, H.J.; Hopwood, D.A. beta-Ketoacyl acyl carrier protein synthase III (FabH) is essential for fatty acid biosynthesis in Streptomyces coelicolor A3(2) (2001), J. Bacteriol., 183, 3526-3530.
[Li 2005] Li, Y.; Florova, G.; Reynolds, K.A. Alteration of the fatty acid profile of Streptomyces coelicolor by replacement of the initiation enzyme 3-ketoacyl acyl carrier protein synthase III (FabH) (2005), J. Bacteriol., 187, 3795-3799.
[Heath 1996] Heath, R.J.; Rock, C.O. Inhibition of beta-ketoacyl-acyl carrier protein synthase III (FabH) by acyl-acyl carrier protein in Escherichia coli (1996), J. Biol. Chem., 271, 10996-11000.
[Choi 2000b] Choi, K.H.; Kremer, L.; Besra, G.S.; Rock, C.O. Identification and substrate specificity of beta-ketoacyl (acyl carrier protein) synthase III (mtFabH) from Mycobacterium tuberculosis (2000), J. Biol. Chem., 275, 28201-28207.
[Scarsdale 2001] Scarsdale, J.N.; Kazanina, G.; He, X.; Reynolds, K.A.; Wright, H.T. Crystal structure of the Mycobacterium tuberculosis beta-ketoacyl-acyl carrier protein synthase III (2001), J. Biol. Chem., 276, 20516-20522.
[Nie 2005] Nie, Z.; Perretta, C.; Lu, J.; Su, Y.; Margosiak, S.; Gajiwala, K.S.; Cortez, J.; Nikulin, V.; Yager, K.M.; Appelt, K.; Chu, S. Structure-based design, synthesis, and study of potent inhibitors of beta-ketoacyl-acyl carrier protein synthase III as potential antimicrobial agents (2005), J. Med. Chem., 48, 1596-1609.
[Abbadi 2000b] Abbadi, A.; Brummel, M.; Spener, F. Knockout of the regulatory site of 3-ketoacyl-ACP synthase III enhances short- and medium-chain acyl-ACP synthesis (2000), Plant J., 24, 1-9.
[Brueck 1996] Brueck, F.M.; Brummel, M.; Schuch, R.; Spener, F. In-vitro evidence for feed-back regulation of beta-ketoacyl-acyl carrier protein synthase III in medium-chain fatty acid biosynthesis (1996), Planta, 198, 271-278.
[Davies 2000] Davies, C.; Heath, R.J.; White, S.W.; Rock, C.O. The 1.8 A crystal structure and active-site architecture of beta-ketoacyl-acyl carrier protein synthase III (FabH) from Escherichia coli (2000), Structure, 8, 185-195.
[Alhamadsheh 2007a] Alhamadsheh, M.M.; Waters, N.C.; Huddler, D.P.; Kreishman-Deitrick, M.; Florova, G.; Reynolds, K.A. Synthesis and biological evaluation of thiazolidine-2-one 1,1-dioxide as inhibitors of Escherichia coli beta-ketoacyl-ACP-synthase III (FabH) (2007), Bioorg. Med. Chem. Lett., 17, 879-883.
[Alhamadsheh 2007b] Alhamadsheh, M.M.; Musayev, F.; Komissarov, A.A.; Sachdeva, S.; Wright, H.T.; Scarsdale, N.; Florova, G.; Reynolds, K.A. Alkyl-CoA disulfides as inhibitors and mechanistic probes for FabH enzymes (2007), Chem. Biol., 14, 513-524.
[Ashek 2007] Ashek, A.; San Juan, A.A.; Cho, S.J. HQSAR study of beta-ketoacyl-acyl carrier protein synthase III (FabH) inhibitors (2007), J. Enzyme Inhib. Med. Chem., 22, 7-14.
[Castillo 2008] Castillo, Y.P.; Perez, M.A. Bacterial beta-ketoacyl-acyl carrier protein synthase III (FabH): an attractive target for the design of new broad-spectrum antimicrobial agents (2008), Mini Rev. Med. Chem., 8, 36-45.
[BRENDA reference 702601] BRENDA reference 702601 
[Lee 2009a] Lee, J.Y.; Jeong, K.W.; Lee, J.U.; Kang, D.I.; Kim, Y. Novel E. coli beta-ketoacyl-acyl carrier protein synthase III inhibitors as targeted antibiotics (2009), Bioorg. Med. Chem., 17, 1506-1513.
[Lee 2009b] Lee, J.Y.; Jeong, K.W.; Shin, S.; Lee, J.U.; Kim, Y. Antimicrobial natural products as beta-ketoacyl-acyl carrier protein synthase III inhibitors (2009), Bioorg. Med. Chem., 17, 5408-5413.
[Singh 2008] Singh, S.; Soni, L.; Gupta, M.; Prabhakar, Y.; Kaskhedikar, S. QSAR studies on benzoylaminobenzoic acid derivatives as inhibitors of beta-ketoacyl-acyl carrier protein synthase III (2008), Eur. J. Med. Chem., 43, 1071-1080.
[Lee 2009c] Lee, P.J.; Bhonsle, J.B.; Gaona, H.W.; Huddler, D.P.; Heady, T.N.; Kreishman-Deitrick, M.; Bhattacharjee, A.; McCalmont, W.F.; Gerena, L.; Lopez-Sanchez, M.; Roncal, N.E.; Hudson, T.H.; Johnson, J.D.; Prigge, S.T.; Waters, N.C. Targeting the fatty acid biosynthesis enzyme, beta-ketoacyl-acyl carrier protein synthase III (PfKASIII), in the identification of novel antimalarial agents (2009), J. Med. Chem., 52, 952-963.
[Al-Balas 2009] Al-Balas, Q.; Anthony, N.G.; Al-Jaidi, B.; Alnimr, A.; Abbott, G.; Brown, A.K.; Taylor, R.C.; Besra, G.S.; McHugh, T.D.; Gillespie, S.H.; Johnston, B.F.; Mackay, S.P.; Coxon, G.D. Identification of 2-aminothiazole-4-carboxylate derivatives active against Mycobacterium tuberculosis H37Rv and the beta-ketoacyl-ACP synthase mtFabH (2009), PLoS ONE, 4, e5617.
[Pereira 2012] Pereira, J.H.; Goh, E.B.; Keasling, J.D.; Beller, H.R.; Adams, P.D. Structure of FabH and factors affecting the distribution of branched fatty acids in Micrococcus luteus (2012), Acta Crystallogr. Sect. D, 68, 1320-1328.
[Du 2010] Du, Y.; Gisselberg, J.E.; Johnson, J.D.; Lee, P.J.; Prigge, S.T.; Bachmann, B.O. Lactococcus lactis fabH, encoding beta-ketoacyl-acyl carrier protein synthase, can be functionally replaced by the Plasmodium falciparum congener (2010), Appl. Environ. Microbiol., 76, 3959-3966.
[Yang 2012] Yang, Y.S.; Zhang, F.; Gao, C.; Zhang, Y.B.; Wang, X.L.; Tang, J.F.; Sun, J.; Gong, H.B.; Zhu, H.L. Discovery and modification of sulfur-containing heterocyclic pyrazoline derivatives as potential novel class of beta-ketoacyl-acyl carrier protein synthase III (FabH) inhibitors (2012), Bioorg. Med. Chem. Lett., 22, 4619-4624.
[Li 2011a] Li, Z.L.; Li, Q.S.; Zhang, H.J.; Hu, Y.; Zhu, D.D.; Zhu, H.L. Design, synthesis and biological evaluation of urea derivatives from o-hydroxybenzylamines and phenylisocyanate as potential FabH inhibitors (2011), Bioorg. Med. Chem., 19, 4413-4420.
[Li 2011b] Li, H.Q.; Luo, Y.; Zhu, H.L. Discovery of vinylogous carbamates as a novel class of beta-ketoacyl-acyl carrier protein synthase III (FabH) inhibitors (2011), Bioorg. Med. Chem., 19, 4454-4459.
[Zhang 2011] Zhang, H.J.; Zhu, D.D.; Li, Z.L.; Sun, J.; Zhu, H.L. Synthesis, molecular modeling and biological evaluation of beta-ketoacyl-acyl carrier protein synthase III (FabH) as novel antibacterial agents (2011), Bioorg. Med. Chem., 19, 4513-4519.
[Li 2012] Li, Y.; Luo, Y.; Hu, Y.; Zhu, D.D.; Zhang, S.; Liu, Z.J.; Gong, H.B.; Zhu, H.L. Design, synthesis and antimicrobial activities of nitroimidazole derivatives containing 1,3,4-oxadiazole scaffold as FabH inhibitors (2012), Bioorg. Med. Chem., 20, 4316-4322.
[Mueller 2012] Mueller, A.P.; Nomura, C.T. Mutations to the active site of 3-ketoacyl-ACP synthase III (FabH) increase polyhydroxyalkanoate biosynthesis in transgenic Escherichia coli (2012), J. Biosci. Bioeng., 113, 300-306.
[Gonzalez-Mellado 2010] Gonzalez-Mellado, D.; von Wettstein-Knowles, P.; Garces, R.; Martinez-Force, E. The role of beta-ketoacyl-acyl carrier protein synthase III in the condensation steps of fatty acid biosynthesis in sunflower (2010), Planta, 231, 1277-1289.
[Song 2014] Song, X.; Yang, Y.; Zhao, J.; Chen, Y. Synthesis and antibacterial activity of cinnamaldehyde acylhydrazone with a 1,4-benzodioxan fragment as a novel class of potent beta-ketoacyl-acyl carrier protein synthase III (FabH) inhibitor (2014), Chem. Pharm. Bull., 62, 1110-1118.
[Wang 2013] Wang, Y.; Ma, S. Recent advances in inhibitors of bacterial fatty acid synthesis type II (FASII) system enzymes as potential antibacterial agents (2013), ChemMedChem, 8, 1589-1608.
[Li 2014] Li, J.R.; Li, D.D.; Wang, R.R.; Sun, J.; Dong, J.J.; Du, Q.R.; Fang, F.; Zhang, W.M.; Zhu, H.L. Design and synthesis of thiazole derivatives as potent FabH inhibitors with antibacterial activity (2014), Eur. J. Med. Chem., 75, 438-447.
[Ramamoorthy 2013] Ramamoorthy, D.; Turos, E.; Guida, W.C. Identification of a new binding site in E. coli FabH using molecular dynamics simulations: validation by computational alanine mutagenesis and docking studies (2013), J. Chem. Inf. Model., 53, 1138-1156.
[Mittal 2015] Mittal, A.; Johnson, M.E. Conformational diversity of bacterial FabH: implications for molecular recognition specificity (2015), J. Mol. Graph. Model., 55, 115-122.
[Shamim 2015] Shamim, A.; Abbasi, S.W.; Azam, S.S. Structural and dynamical aspects of Streptococcus gordonii FabH through molecular docking and MD simulations (2015), J. Mol. Graph. Model., 60, 180-196.
[Kuo 2014] Kuo, J.; Khosla, C. The initiation ketosynthase (FabH) is the sole rate-limiting enzyme of the fatty acid synthase of Synechococcus sp. PCC 7002 (2014), Metab. Eng., 22, 53-59.
[Nanson 2015] Nanson, J.D.; Himiari, Z.; Swarbrick, C.M.; Forwood, J.K. Structural characterisation of the beta-ketoacyl-acyl carrier protein synthases, FabF and FabH, of Yersinia pestis (2015), Sci. Rep., 5, 14797.
[Abugrain 2017] Abugrain, M.E.; Brumsted, C.J.; Osborn, A.R.; Philmus, B.; Mahmud, T. A highly promiscuous beta-ketoacyl-ACP synthase (KAS) III-like protein is involved in pactamycin biosynthesis (2017), ACS Chem. Biol., 12, 362-366 .
[Zhou 2017] Zhou, Y.; Yang, Y.S.; Song, X.D.; Lu, L.; Zhu, H.L. Study of Schiff-base-derived with dioxygenated rings and nitrogen heterocycle as potential beta-ketoacyl-acyl carrier protein synthase III (FabH) inhibitors (2017), Chem. Pharm. Bull., 65, 178-185 .
[Zhang 2019] Zhang, D.; Zhang, F.; Liu, W. A KAS-III heterodimer in lipstatin biosynthesis nondecarboxylatively condenses C8 and C14 fatty acyl-CoA substrates by a variable mechanism during the establishment of a C22 aliphatic skeleton (2019), J. Am. Chem. Soc., 141, 3993-4001 .
[Lee 2018] Lee, W.C.; Jeong, M.C.; Lee, Y.; Kwak, C.; Lee, J.Y.; Kim, Y. Structure and substrate specificity of beta-ketoacyl-acyl carrier protein synthase III from Acinetobacter baumannii (2018), Mol. Microbiol., 108, 567-577 .
[Alhamadsheh 2008] Alhamadsheh, M.; Waters, N.; Sachdeva, S.; Lee, P.; Reynolds, K. Synthesis and biological evaluation of novel sulfonyl-naphthalene-1,4-diols as FabH inhibitors (2008), Bioorg. Med. Chem. Lett., 18, 6402-6405 .
[Choi 2000c] Choi, K.; Heath, R.; Rock, C. beta-Ketoacyl-acyl carrier protein synthase III (FabH) is a determining factor in branched-chain fatty acid biosynthesis (2000), J. Bacteriol., 182, 365-370 .